Oxolamine
KEGG drug group DG01085

## Members
- D07387  Oxolamine (INN)
- D08316  Oxolamine citrate
- D08317  Oxolamine phosphate

## Comment
- ATC code: R05DB07
